Naringin and Naringenin: Their Mechanisms of Action and the Potential Anticancer Activities
Naringin and Naringenin: Their Mechanisms of Action and the Potential Anticancer Activities. Jolita Stabrauskiene, et al. Biomedicines. 2022 Jul;10(7):1686. PMC9313440, F6

The primary mechanisms of flavanones in the proliferation pathway. JAK—Janus kinase, a family of intracellular, non-receptor tyrosine kinases that transduce cytokine-mediated signals via the JAK-STAT pathway; STAT—transcription factors; PI3K—phosphatidylinositide 3-kinase; AKT—protein kinase B, a significant mediator of cell survival; mTOR—the mammalian target of rapamycin; NF-κB—nuclear factor-kappa-light-chain-enhancer of activated B cells; COX-2—cyclooxygenase 2; Notch—the Notch signaling pathway, a highly conserved cell signaling system present in most animals.
